# MARK4
Organism: Homo sapiens
Modification: phosphorylation
Protein name: MAP/microtubule affinity-regulating kinase 4

Substrates and sites (the sources may list a subunit or partner of the modifying enzyme):
- HDAC7: Ser194 [HPRD, PhosphoSite, phosphoELM]
- MAP4: Ser941 [HPRD, PhosphoSite, phosphoELM]; Ser1073 [HPRD, PhosphoSite, phosphoELM]
- MAPT: Thr231 [SIGNOR; PMID 21204788]; Ser262 [SIGNOR; PMID 21204788]; Ser353 [SIGNOR; PMID 21204788]; Ser396 [SIGNOR; PMID 21204788]; Ser420 [SIGNOR; PMID 21204788]
- MARK4: Ser26 [HPRD, KEA, PhosphoSite, phosphoELM; PMID 17192257]; Thr214 [HPRD, KEA, PhosphoSite, phosphoELM; PMID 17192257]
- TNK1: Ser502 [PhosphoSite, SIGNOR; PMID 34504101]